Methylglyoxal degradation in Shigella flexneri

Class: Secondary metabolite metabolism

Sub-pathway: (R)-lactate from methylglyoxal
Step 1 of 2: Lactoylglutathione lyase, gene gloA (SF1678), UniProt P0AC83, EC 4.4.1.5
  (R)-S-lactoylglutathione = methylglyoxal + glutathione [RHEA:19069]
  Cofactors: Ni(2+)
  Function: Catalyzes the conversion of hemimercaptal, formed from methylglyoxal and glutathione, to S-lactoylglutathione.
Step 2 of 2: Hydroxyacylglutathione hydrolase, gene gloB (SF0198), UniProt Q83MC1, EC 3.1.2.6
  an S-(2-hydroxyacyl)glutathione + H2O = a 2-hydroxy carboxylate + glutathione + H(+) [RHEA:21864]
  Cofactors: Zn(2+)
  Evidence for the pathway: by sequence model
